Automatic matches of the figure's words to Homo sapiens gene names (unchecked): TNF, PLAT, RHO, IRF1, F3, MPO, HPSE, CTSO, CYP3A4, CHEK2, RUNX2, PPARD, CRP, HK2, PLAU, IGF2, CCL2, BCL2L1, AR, PRKCB, ACACA, F2, APOB, SELE, CDK2, BAX, EDNRA, PGR, BCL2, CHUK, JUN, CYCS, MYC, CCNA2, E2F2, FOS, E2F1, PTPN1, EGFR, IKBKB, RELA, NOS2, NR3C1, PPARG, NR3C2, TP53

Caption: Component ‐ Disease ‐ Pathway ‐ Target network. Note: Blue is the compound, yellow is the target of Chinese medicine on the disease, green is the first 20 most significant pathways, red is the disease, purple is the drug.
Paper: Exploring the mechanism of Tengli Kangliu Decoction in the prevention and treatment of colorectal cancer precancerous based on network pharmacology. Fang Liu, et al. Medicine (Baltimore). 2022 Nov 18;101(46):e31690. PMC9678516, F9
Pathway figure: Exploring the mechanism of Tengli Kangliu Decoction in the prevention and treatment of colorectal cancer precancerous based on network pharmacology
